MNXR179938: Bc23

Reaction: C00082_biomass (MNXM496849) + a tRNATyr (MNXM90668) = L-Tyrosyl-tRNA(Tyr) (MNXM741216)
Not balanced or not checked.
Compounds:
- C00082_biomass (MNXM496849; seedM:cpd29891)
- a tRNATyr (MNXM90668; metacycM:TYR-tRNAs), C28H34N11O21P3*, charge -3, SMILES [*]OP(=O)([O-])OC[C@H]1O[C@@H](N2C=CC(N)=NC2=O)[C@H](O)[C@@H]1OP(=O)([O-])OC[C@H]1O[C@@H](N2C=CC(N)=NC2=O)[C@H](O)[C@@H]1OP(=O)([O-])OC[C@H]1O[C@@H](N2C=NC3=C(N)N=CN=C32)[C@H](O)[C@@H]1O
- L-Tyrosyl-tRNA(Tyr) (MNXM741216; seedM:cpd12194)

The same reaction in each source database:
- ModelSEED rxn31623 (Bc23): L-Tyrosyl-tRNA(Tyr) = tRNA(Tyr) + C00082_biomass
